AMP biosynthesis via salvage pathway in Rickettsia bellii (strain RML369-C)

Class: Purine metabolism

Sub-pathway: AMP from ADP
Step 1 of 1: Adenylate kinase, gene adk (RBE_1041), UniProt Q1RHP2, EC 2.7.4.3
  AMP + ATP = 2 ADP [RHEA:12973]
  Location: Cytoplasm
  Function: Catalyzes the reversible transfer of the terminal phosphate group between ATP and AMP. Plays an important role in cellular energy homeostasis and in adenine nucleotide metabolism.
  Evidence for the pathway: by sequence model
